Pathway: molybdopterin biosynthesis
Organism: Cupriavidus metallidurans (strain ATCC 43123 / DSM 2839 / NBRC 102507 / CH34) (Ralstonia metallidurans)

Class: Cofactor biosynthesis

Member: Cyclic pyranopterin monophosphate synthase, gene moaC (Rmet_0486), UniProt Q1LR54, EC 4.6.1.17
  (8S)-3',8-cyclo-7,8-dihydroguanosine 5'-triphosphate = cyclic pyranopterin phosphate + diphosphate [RHEA:49580]
  Function: Catalyzes the conversion of (8S)-3',8-cyclo-7,8-dihydroguanosine 5'-triphosphate to cyclic pyranopterin monophosphate (cPMP).
  Evidence for the pathway: by sequence model
